CHID1 (Homo sapiens): relations recorded in Comparative Toxicogenomics Database
Gene-to-gene relations here were derived automatically, often by joining two papers through a shared chemical. They need not mean that one gene acts on the other.

CHID1 has its expression controlled by IFNG [PMID 16357325]; IL4 [PMID 16357325]; INS [PMID 28628672].
CHID1 has its state changed by ABCB1 [PMID 25728017, 28903495]; ALAD [PMID 16341691, 19515364, 20510440, 28903495, 30025905, 30081045]; ALDH2 [PMID 28212632, 28903495]; BACH1 [PMID 28903495, 36096218]; GCLM [PMID 25728017, 28903495]; GSTT1 [PMID 25728017, 28903495]; HECTD4 [PMID 28212632, 28903495]; MT2A [PMID 22005883, 28903495]; MYL2 [PMID 28212632, 28903495]; SLC11A2 [PMID 25483413, 28903495]; SLC4A7 [PMID 17687451, 28903495]; STIM1 [PMID 24953315, 28903495]; TRPC1 [PMID 24953315, 28903495]; VDR [PMID 19515364, 20692022, 23433214, 28903495].
CHID1 is affected by 1-chloro-2,4-dinitrobenzene; 3-isobutyl-1-methyl-7H-xanthine [PMID 28628672]; Aflatoxin B2 alpha [PMID 30157460]; Arsenic [PMID 25304211]; aflatoxin B1 [PMID 27153756]; aristolochic acid A [PMID 33212167]; benzo[a]pyrene [PMID 27901495]; bisphenol A [PMID 28628672, 31601247]; bisphenol F [PMID 28628672]; cisplatin [PMID 27594783]; dexamethasone [PMID 16357325, 28628672]; fulvestrant [PMID 31601247]; indometacin [PMID 28628672]; ivermectin [PMID 32959892]; lead(0) [PMID 28903495]; sodium arsenite [PMID 20816728].